MBTPS1, membrane-bound transcription factor peptidase, site 1 (Homo sapiens)

Lipid-related gene in the LIPID MAPS Proteome Database (LMP002884). Gene ID 8720. UniProt Q14703.

Synonyms: PCSK8; S1P; SKI-1
Map Location: 16q24
EC Number: 3.4.21.112
Summary: This gene encodes a member of the subtilisin-like proprotein convertase family, which includes proteases that process protein and peptide precursors trafficking through regulated or constitutive branches of the secretory pathway. The encoded protein undergoes an initial autocatalytic processing event in the ER to generate a heterodimer which exits the ER and sorts to the cis/medial-Golgi where a second autocatalytic event takes place and the catalytic activity is acquired. It encodes a type 1 membrane bound protease which is ubiquitously expressed and regulates cholesterol or lipid homeostasis via cleavage of substrates at non-basic residues. Mutations in this gene may be associated with lysosomal dysfunction. [provided by RefSeq, Feb 2014]
Catalytic Activity: Processes precursors containing basic and hydrophobic/aliphatic residues at P4 and P2, respectively, with a relatively relaxed acceptance of amino acids at P1 and P3.
Cofactor: Name=Ca(2+); Xref=ChEBI
Enzyme Regulation: Inhibited by divalent copper and zinc ions, but not by nickel or cobalt. Inhibited by its prosegment, but not smaller fragments thereof.
Function: Serine protease that catalyzes the first step in the proteolytic activation of the sterol regulatory element-binding proteins (SREBPs). Other known substrates are BDNF, GNPTAB and ATF6. Cleaves after hydrophobic or small residues, provided that Arg or Lys is in position P4. Cleaves known substrates after Arg- Ser-Val-Leu (SERBP-2), Arg-His-Leu-Leu (ATF6), Arg-Gly-Leu-Thr (BDNF) and its own propeptide after Arg-Arg-Leu-Leu. Mediates the protein cleavage of GNPTAB into subunit alpha and beta, thereby participating in biogenesis of lysosomes.
Induction: Down-regulated by sterols.
Ptm: The 148 kDa zymogen is processed progressively into two membrane-bound 120 and 106 kDa forms in the endoplasmic reticulum, and late into a secreted 98 kDa form. The propeptide is autocatalytically removed through an intramolecular cleavage after Leu-186. Further cleavage generates 14, 10, and 8 kDa intermediates.
Similarity: Belongs to the peptidase S8 family.
Similarity: Contains 1 peptidase S8 domain.
Subcellular Location: Endoplasmic reticulum membrane ; Single-pass type I membrane protein . Golgi apparatus membrane ; Single-pass type I membrane protein . Note=May sort to other organelles, including lysosomal and/or endosomal compartments.
Tissue Specificity: Widely expressed.
KEGG pathways: Protein processing in endoplasmic reticulum
Reactome pathways: Regulation of cholesterol biosynthesis by SREBP (SREBF)
GO function: serine-type endopeptidase activity (IMP)
GO process: activation of signaling protein activity involved in unfolded protein response (TAS); cellular protein metabolic process (TAS); cholesterol metabolic process (IEA); endoplasmic reticulum unfolded protein response (TAS); lipid metabolic process (IBA); lysosome organization (IMP); proteolysis (IMP); regulation of transcription factor import into nucleus (IEA); small molecule metabolic process (TAS)
GO component: endoplasmic reticulum lumen (TAS); Golgi apparatus (IBA); Golgi membrane (TAS); Golgi stack (IEA); integral component of membrane (IEA)
Domains: Peptidase S8, subtilisin, His-active site; Peptidase S8, subtilisin, Ser-active site; Peptidase S8, subtilisin-related; Peptidase S8/S53 domain